ccndbp1 (ZFIN:ZDB-GENE-070410-17)
Organism: Danio rerio
Type: Gene Ontology causal activity model

Annotated activities:
- ccndbp1 has no recorded molecular function [no data found: GO_REF:0000015]
Other statements:
- ccndbp1 (located in cytoplasm) [direct assay: PMID 26107180]